MNXR165980: lithocholate 6beta-hydroxylase

Reaction: reduced [NADPH--hemoprotein reductase] + O2 + lithocholate = oxidized [NADPH--hemoprotein reductase] + 6beta-hydroxylithocholate + H2O
Not balanced or not checked.
Compounds:
- reduced [NADPH--hemoprotein reductase] (MNXM1090405; rheaG:11964)
- O2 (MNXM735438; chebi:15379), O2, charge 0, SMILES O=O
- lithocholate (MNXM741060; chebi:29744), C24H39O3, charge -1, SMILES C[C@H](CCC(=O)[O-])[C@H]1CC[C@H]2[C@@H]3CC[C@@H]4C[C@H](O)CC[C@]4(C)[C@H]3CC[C@]12C
- oxidized [NADPH--hemoprotein reductase] (MNXM1090406; rheaG:11965)
- 6beta-hydroxylithocholate (MNXM4420; chebi:58876), C24H39O4, charge -1, SMILES C[C@H](CCC(=O)[O-])[C@H]1CC[C@H]2[C@@H]3C[C@@H](O)[C@@H]4C[C@H](O)CC[C@]4(C)[C@H]3CC[C@]12C
- H2O (WATER; mnx:WATER), H2O, charge 0, SMILES [H]O[H]
EC numbers: 1.14.14.138 (lithocholate 6beta-hydroxylase)

The same reaction in each source database:
- Rhea 18857: lithocholate + reduced [NADPH--hemoprotein reductase] + O2 = 6beta-hydroxylithocholate + oxidized [NADPH--hemoprotein reductase] + H2O + H(+)
